Pathway: lipoprotein biosynthesis (signal peptide cleavage)
Organism: Burkholderia mallei (strain NCTC 10247)

Class: Protein modification

Member: Lipoprotein signal peptidase, gene lspA (BMA10247_2113), UniProt A3MN08, EC 3.4.23.36
  Release of signal peptides from bacterial membrane prolipoproteins. Hydrolyzes -Xaa-Yaa-Zaa-|-(S,diacylglyceryl)Cys-, in which Xaa is hydrophobic (preferably Leu), and Yaa (Ala or Ser) and Zaa (Gly or Ala) have small, neutral side chains.
  Location: Cell inner membrane; Multi-pass membrane protein
  Function: This protein specifically catalyzes the removal of signal peptides from prolipoproteins.
  Evidence for the pathway: by sequence model
